O-Long-Chain-Acyl-L-Carnitines (cpd36251) in ModelSEED biochemistry

formula C20H38NO4R, charge 0; SMILES *CCCCCCCCCCCCC(=O)O[C@H](CC(=O)[O-])C[N+](C)(C)C

Synonyms: an O-(long-chain-acyl)-L-carnitine

MetaCyc O-Long-Chain-Acyl-L-Carnitines

Formed in:
- Carnitine + Long-Chain-Acyl-CoAs <=> CoA + O-Long-Chain-Acyl-L-Carnitines (rxn42522)
- Carnitine [inside] + O-Long-Chain-Acyl-L-Carnitines [outside] <=> Carnitine [outside] + O-Long-Chain-Acyl-L-Carnitines [inside] (rxn58565)
Consumed in:
- H2O + O-Long-Chain-Acyl-L-Carnitines <=> H+ + Carnitine + Long-Chain-Fatty-Acids (rxn41980, EC 3.1.1.28)